Sand
Homo sapiens, Comparative Toxicogenomics Database, MeSH D000080463

Sand results in increased expression of protein:
- FN1, TGFB1, TNC (PMID 31474744)
